intercellular adhesion molecule 1 (ICAM1)
Organism: Homo sapiens

Receptors in cell-cell communication lists:
1. xxx: listed by Kirouac 2010